Organism: Legionella pneumophila (strain Lens)

Sub-pathway: (R)-lactate from methylglyoxal
Step 2 of 2: Hydroxyacylglutathione hydrolase, gene gloB (lpl1257), UniProt Q5WX41, EC 3.1.2.6
  an S-(2-hydroxyacyl)glutathione + H2O = a 2-hydroxy carboxylate + glutathione + H(+) [RHEA:21864]
  Cofactors: Zn(2+)
  Evidence for the pathway: by sequence model

Pathway: methylglyoxal degradation (secondary metabolite metabolism) in Legionella pneumophila (strain Lens).
